Tc2n (MGI:MGI:1921663)
GO-CAM causal activity model. Organism: Mus musculus.

Other statements:
- Tc2n (located in nucleus) [direct assay: PMID 11526914]